p50-p65 Nf(kappa)B complex
Mus musculus, CORUM

Synonyms: Nfkb1-Rela complex
Functions: regulation of RNA biosynthetic process; regulation of transcription, DNA-templated; I-kappaB kinase/NF-kappaB signaling
Purification: coimmunoprecipitation
Reference: PMID 9738011

Subunits (2):
- Nfkb1 (nuclear factor of kappa light polypeptide gene enhancer in B cells 1, p105): Nuclear factor NF-kappa-B p50 subunit
- Rela (Rela proto-oncogene, NFKB subunit): Transcription factor p65
